Rutin
Danio rerio, Comparative Toxicogenomics Database, MeSH D012431

Rutin results in increased expression of mRNA:
- col1a2, runx2a, sparc (PMID 34562440)

Effects on cell and tissue processes:
- Rutin results in increased bone mineralization, in Animal Scales (PMID 34562440)
